EC 2.1.1.254: erythromycin 3''-O-methyltransferase

Class: Transferases (EC 2.-.-.-) > Transferring one-carbon groups (EC 2.1.-.-) > Methyltransferases (EC 2.1.1.-)
Reaction catalysed:
- erythromycin C + S-adenosyl-L-methionine = erythromycin A + S-adenosyl-L-homocysteine + H(+)
- erythromycin D + S-adenosyl-L-methionine = erythromycin B + S-adenosyl-L-homocysteine + H(+)
Rhea reactions: erythromycin C + S-adenosyl-L-methionine = erythromycin A + S-adenosyl-L-homocysteine + H(+) (RHEA:32647); erythromycin D + S-adenosyl-L-methionine = erythromycin B + S-adenosyl-L-homocysteine + H(+) (RHEA:32651)
Comments:
- The enzyme methylates the 3 position of the mycarosyl moiety of erythromycin C, forming the most active form of the antibiotic, erythromycin A.
- It can also methylate the precursor erythromycin D, forming erythromycin B, which is then converted to erythromycin A by EC 1.14.13.154.
Pathways recorded on its proteins:
- Antibiotic biosynthesis; erythromycin biosynthesis (1)

Swiss-Prot proteins (1 in 1 organisms):
- Saccharopolyspora erythraea (strain ATCC 11635 / DSM 40517 / JCM 4748 / NBRC 13426 / NCIMB 8594 / NRRL 2338): eryG (A4F7P5)
